A compound

Properties
Formula: C17H26N2O14P2
Exact mass: 544.0859
Mol weight: 544.34

Reactions
S-Adenosyl-L-methionine + dTDP-4-oxo-2,6-dideoxy-L-mannose <=> S-Adenosyl-L-homocysteine + this compound (R11041, EC 2.1.1.-)
this compound <=> dTDP-L-oleandrose (R11042)

Pathways
Polyketide sugar unit biosynthesis (map00523)
Metabolic pathways (map01100)
Biosynthesis of secondary metabolites (map01110)
Biosynthesis of nucleotide sugars (map01250)

Modules
dTDP-L-oleandrose biosynthesis (M00799)

The compound described above: dTDP-3-O-methyl-4-oxo-2,6-dideoxy-L-mannose
KEGG compound C21071
Also called: dTDP-4-keto-3-O-methyl-2,6-dideoxy-L-mannose

Cross-references
PubChem: 295369333
